MNXR156499: Lipopolysaccharide with a very long O-antigenconsisting of 15 repeat unitsgroup O:35 export

Reaction: Extracellular lipopolysaccharide group O:35 with a very long O antigen polysaccharide (MNXM1092113) [side 1] = Extracellular lipopolysaccharide group O:35 with a very long O antigen polysaccharide (MNXM1092113) [side 2]
Mass and charge balanced. Transport between compartments.
Compounds:
- Extracellular lipopolysaccharide group O:35 with a very long O antigen polysaccharide (MNXM1092113; biggM:LPS35_VL)

The same reaction in each source database:
- BiGG EX_LPS35_VL_e (Lipopolysaccharide with a very long O-antigenconsisting of 15 repeat unitsgroup O:35 export): Extracellular lipopolysaccharide group O:35 with a very long O antigen polysaccharide [model boundary] = Extracellular lipopolysaccharide group O:35 with a very long O antigen polysaccharide [extracellular]
- BiGG LPS35TVL (Lipopolysaccharide with very long O-antigen consisting of 100 repeat units group O:35 lpt translocase via ATP binding cassette): Extracellular lipopolysaccharide group O:35 with a very long O antigen polysaccharide [extracellular] = Extracellular lipopolysaccharide group O:35 with a very long O antigen polysaccharide [periplasm]
